EC 3.4.21.42: complement subcomponent C1s (BRENDA) (part 1 of 3)
Reaction: Cleavage of Arg-/-Ala bond in complement component C4 to form C4a and C4b, and Lys(or Arg)-/-Lys bond in complement component C2 to form C2a and C2b: the 'classical' pathway C3 convertase
Class: Hydrolases > Acting on peptide bonds (peptidases) > Serine endopeptidases
Synonyms: activated complement C1s, C1 esterase, C1-esterase, C1s, C1s protease, C1s serine protease, complement 1s, complement C.hivin. 1s, complement C1s, activated, complement component C1s, complement protease, complement protease C1s, complement subcomponent 1s, complement subcomponent C1sbar, esterase, C1, mannan-binding lectin-associated serine protease-2, MASP-2, MBL-associated serine protease-2, protease C1s, serine protease C1s

Gal, P.; Zavodzky, P. Structure and function of the serine-protease subcomponents of C1: protein engineering studies (1998), Immunobiology, 199, 317-326.
Organisms: Homo sapiens
Cloning: expression in insect cells

Sim, R.B.; Porter, R.R.; Reid, K.B.M.; Gigli, I. The structure and enzymic activities of the C1r and C1s subcomponents of C1, the first component of human serum complement (1977), Biochem. J., 163, 219-227.
Organisms: Homo sapiens
Substrates and products: N-benzyloxycarbonyl-Lys-p-nitrophenyl ester + H2O -> ?; tert-butyloxycarbonyl-Lys p-nitrophenyl ester + H2O -> ?; tert-butyloxycarbonyl-Phe p-nitrophenyl ester + H2O -> ?; tert-butyloxycarbonyl-Tyr p-nitrophenyl ester + H2O -> ?
KM: 0.07 mM for t-butyloxycarbonyl-Tyr p-nitrophenyl ester; 0.8 mM for N-benzyloxycarbonyl-Lys p-nitrophenyl ester
kcat: 0.73 s-1 for tert-butyloxycarbonyl-Tyr p-nitrophenyl ester; 20.8 s-1 for N-benzyloxycarbonyl-Lys p-nitrophenyl ester
Source tissue: serum
Post-translational modification: side-chain modification (7.1% carbohydrate per weight)
Molecular weight: 81000 Da (gel filtration); 92000 Da (nondenaturing PAGE)
Storage: 2°C, pH 5.3-7.3, stable over weeks

Sim, R.; Arlaud, G.J.; Colomb, M.G. Kinetics of reaction of human C1bar-inhibitor with the human complement system proteases C1rbar and C1sbar (1980), Biochim. Biophys. Acta, 612, 433-449.
Organisms: Homo sapiens
Inhibitors (-): C1bar inhibitor kinetics of reaction of human C1-inhibitor with C1sbar

Sim, R.B. The human complement system serine proteases C1bar and C1sbar and their proenzymes (1981), Methods Enzymol., 80, 26-42.
Organisms: Homo sapiens
Natural substrates and products: binding of C1 to certain viral activators occurs through both C1s and C1q
Substrates and products: Benzoyl-Arg ethyl ester + H2O -> ?; complement component C2 + H2O -> complement component C2a + complement component C2b (cleavage of a single bond, likely to be Lys-Lys or Arg-Lys); complement component C4 + H2O -> complement component C4a + complement component C4b (cleavage of a single Arg-Ala bond in the sequence Leu-Gln-Arg-Ala-Leu-Glu); N-benzyloxycarbonyl-Lys-p-nitrophenyl ester + H2O -> ? (N-alpha-benzyloxycarbonyl-L-Lys p-nitrophenyl ester); N-benzyloxycarbonyl-Tyr-p-nitrophenyl ester + H2O -> ?; Nalpha-acetyl-Tyr ethyl ester + H2O -> ?; Nalpha-tosyl-Arg methyl ester + H2O -> ?; Tosyl-Arg methyl ester + H2O -> ?
Inhibitors (-): amidines; C1bar inhibitor; DFP; Guanidines; p-nitrophenyl-p'-guanidinobenzoate
KM: 0.056-0.07 mM for N-benzyloxycarbonyl-Tyr p-nitrophenyl ester; 0.8 mM for N-benzyloxycarbonyl-Lys p-nitrophenyl ester; 1.7-2.8 mM for tosyl-Arg methyl ester; 2.5-5 mM for benzoyl-Arg ethyl ester; 19 mM for acetyl-L-Tyr ethyl ester
Post-translational modification: proteolytic modification (C1rbar cleaves a single Arg-Ile or Lys-Ile bond in proenzyme C1s); proteolytic modification (C1s is the proenzyme of C1sbar); side-chain modification (C1sbar A chain contains 6.5% carbohydrate per weight, C1sbar B chain contains 7.5% carbohydrate per weight)
Subunits: x * 56000, A chain, + x * 27000, B chain, gel filtration under denaturing conditions
Molecular weight: 27000 Da (x * 56000, A chain, + x * 27000, B chain, gel filtration under denaturing conditions); 56000 Da (x * 56000, A chain, + x * 27000, B chain, gel filtration under denaturing conditions)
pH optimum: 7-8.5 (acetyl-Tyr ethyl ester)
pH stability: 5-9.5 (4°C, irreversible inactivation below pH 5.0 and above pH 9.5, overnight exposure)
Thermal stability: 56 °C (30 min, 50% loss of activity)
Stability: stable at concentrations of 1-2 mg/ml
Purification: C1s and C1sbar

Nilsson, T.; Wiman, B. Kinetics of the reaction between human C1-esterase inhibitor and C1r or C1s (1983), Eur. J. Biochem., 129, 663-667.
Organisms: Homo sapiens
Inhibitors (-): C1bar inhibitor (kinetics of reaction of human C1-inhibitor with C1sbar)
Source tissue: serum

Reboul, A.; Bensa, J.C.; Colomb, M.G. Characteristics of complement subcomponents C1r and C1s synthesized by Hep G2 cells (1986), Biochem. J., 233, 559-564.
Organisms: Homo sapiens
Source tissue: Hep-G2 cell
Subunits: x * 62000, A chain, + x * 27000, B chain, SDS-PAGE
Molecular weight: 27000 Da (x * 62000, A chain, + x * 27000, B chain, SDS-PAGE); 62000 Da (x * 62000, A chain, + x * 27000, B chain, SDS-PAGE)

Thielens, N.M.; Aude, C.A.; Lacroix, M.B.; Gagnon, J.; Arlaud, G.J. Ca2+ binding properties and Ca2+-dependent interactions of the isolated NH2-terminal alpha fragments of human complement proteases C1rbar and C1sbar (1990), J. Biol. Chem., 265, 14469-14475.
Organisms: Homo sapiens
Metals and ions: Ca2+ the NH2-terminal alpha fragment of the enzyme contains one high affinity Ca2+ binding site

Katz, Y.; Guterman, M.; Lahat, E. Regulation of synthesis of complement proteins in HEp2 cells (1993), Clin. Immunol. Immunopathol., 67, 117-123.
Organisms: Homo sapiens
Natural substrates and products: regulation of the synthesis of the complement enzymes. IFN-gamma increases the synthesis
Source tissue: Hep-G2 cell

Zavodszky, P.; Gal, P.; Cseh, S.; Schumaker, V.N. Protein engineering studies on C1r and C1s (1993), Behring Inst. Mitt., 93, 103-114.
Organisms: Homo sapiens
Post-translational modification: no modification (no beta-hydroxy-Asn is found in the recombinant enzyme); side-chain modification (in the recombinant protein the incompletely processed N-linked carbohydrate chain lacks at least the terminal sialic acid residue)
Cloning: the full length cDNA of C1s is placed under the control of the strong polyhedrin promoter of Autographa californica nuclear polyhedrosis virus, expression in Sf9, High5 cells

Gulati, P.; Lemercier, C.; Guc, D.; Lappin, D.; Whaley, K. Regulation of the synthesis of C1 subcomponents and C1-inhibitor (1993), Behring Inst. Mitt., 93, 196-203.
Organisms: Homo sapiens
Source tissue: chondrocyte; fibroblast (skin and synovial membrane); Hep-G2 cell; monocyte; umbilical vein endothelium

Arlaud, G.J.; Thielens, N.M. Human complement serine proteases C1r and C1s and their proenzymes (1993), Methods Enzymol., 223, 61-82.
Organisms: Homo sapiens
Substrates and products: Benzoyl-Arg ethyl ester + H2O -> ?; N-acetyl-Arg methyl ester + H2O -> ?; N-acetyl-Gly-Lys methyl ester + H2O -> ?; N-benzyloxycarbonyl-Gly-Arg thiobenzyl ester + H2O -> ?; N-benzyloxycarbonyl-Lys-p-nitrophenyl ester + H2O -> ?; N-benzyloxycarbonyl-Tyr-p-nitrophenyl ester + H2O -> ?; Nalpha-acetyl-Tyr ethyl ester + H2O -> ?; Nalpha-tosyl-Arg methyl ester + H2O -> ?; Tosyl-Arg methyl ester + H2O -> ?
Inhibitors (-): C1bar inhibitor; DFP; p-nitrophenyl-p'-guanidinobenzoate; PMSF
KM: 0.056-0.07 mM for N-benzyloxycarbonyl-Tyr p-nitrophenyl ester; 0.069 mM for N-benzyloxycarbonyl-Gly-Arg thiobenzyl ester; 1.7-2.8 mM for tosyl-Arg methyl ester; 2.5-5 mM for benzoyl-Arg ethyl ester
Source tissue: serum
Post-translational modification: proteolytic modification (activation occurs through cleavage of a single Arg-Ile bond by C1rbar that yields active proteases comprising two chains linked by a single disulfide bride); proteolytic modification (C1s is the proenzyme of C1sbar); side-chain modification (glycoprotein)
Subunits: x * 78900, monomer protein that forms Ca2+-dependent dimers, calculation from amino acid sequence and carbohydrate content
Molecular weight: 78900 Da (x * 78900, monomer protein that forms Ca2+-dependent dimers, calculation from amino acid sequence and carbohydrate content)
pH optimum: 7-8
pH stability: 5-9.5 (irreversible inactivation below pH 5.0 and above pH 9.5)
Thermal stability: 49 °C (10 min, 90% loss of activity)
Stability: no autolytic cleavage
Purification: C1s and C1sbar

Kam, C.M.; Oglesby, T.J.; Pangburn, M.K.; Volanakis, J.E.; Powers, J.C. Substituted isocoumarins as inhibitors of complement serine proteases (1992), J. Immunol., 149, 163-168.
Organisms: Homo sapiens
Inhibitors (-): 3,4-dichloroisocoumarin; 4-chloro-3-(3-isothiureidopropoxy)isocoumarin (best inhibitor among substituted isocoumarins); 4-chloro-3-ethoxy-7-guanidinoisocoumarin; 4-chloro-7-guanidino-3-(2-phenylethoxy)isocoumarin; 4-chloro-7-guanidino-3-methoxyisocoumarin; 7-amino-4-chloro-3-(3-isothiureidopropoxy)isocoumarin

Loos, M.; Heinz, H.P.; Clas, F. C1sbar-esterase (1984), Methods Enzym. Anal. , 3rd Ed. (Bergmeyer, H. U. , ed. ), 5, 527-536.
Organisms: Homo sapiens
Source tissue: serum
Post-translational modification: proteolytic modification (C1s is the proenzyme of C1sbar); proteolytic modification (activation of C1s occurs after binding of C1 via C1q to activators of the classical pathway. The precursor form C1s is a single-chain molecule with a MW of 83000 Da)

Morgan, P.H.; Nair, I.G. Hydrolysis of a synthetic amide substrate by human C1 esterase (C1sbar) (1977), J. Immunol., 119, 19-25.
Organisms: Homo sapiens
Substrates and products: complement component C2 + H2O -> complement component C2a + complement component C2b; complement component C4 + H2O -> complement component C4a + complement component C4b; N-benzoyl-Phe-Val-Arg p-nitroanilide + H2O -> ?; N-benzyloxycarbonyl-Lys-p-nitrophenyl ester + H2O -> ?; N-benzyloxycarbonyl-Tyr-p-nitrophenyl ester + H2O -> ?
KM: 0.36 mM for N-benzoyl-Phe-Val-Arg p-nitroanilide
kcat: 5.7 s-1 for N-benzoyl-Phe-Val-Arg p-nitroanilide
pH optimum: 7.7
pH range: 6.5-8.8 (pH 6.5: about 60% of maximal activity, pH 8.8: about 75% of maximal activity)

Sumi, H.; Muramatu, M. Purification and partial characterization of human C1-esterase (1974), Agric. Biol. Chem., 38, 605-611.
Organisms: Homo sapiens
Substrates and products: kininogen I + H2O -> kinin (very slow activity); Nalpha-acetyl-Tyr ethyl ester + H2O -> ?; Nalpha-tosyl-Arg methyl ester + H2O -> ?
Source tissue: plasma (euglobulin fraction)
Molecular weight: 113000 Da (gel filtration)

Bing, D.H. Purification of the first component of human complement and its subunit C1 esterase (1974), Methods Enzymol., 34B, 731-746.
Organisms: Homo sapiens

Tsai, S.W.; Poon, P.H.; Schumaker, V.N. Expression and characterization of a 159 amino acid, N-terminal fragment of human complement component C1s (1997), Mol. Immunol., 34, 1273-1280.
Organisms: Homo sapiens
Cloning: expression of a 159 residue N-terminal fragment of C1s in a baculovirus insect cell system

Sakiyama, H.; Nishida, M.; Sakai, N.; Nagino, K.; Miyatake, S.; Saito, T. Site-directed mutagenesis of hamster complement C1s: characterization with an active form-specific antibody and possible involvement of cis in tumorgenicity (1996), Int. J. Cancer, 66, 768-771.
Organisms: Mesocricetus auratus
Substrates and products: acetyl-Gly-Lys-naphthyl ester + H2O -> ?
Variants: R423H (loss of activity); S617T (loss of activity)

Skoog, M.T.; Mehdi, S.; Wiseman, J.S.; Bey, P. The specificity of two proteinases that cleave adjacent to arginine, C1 esterase and acrosin, for peptide p-nitroanilide substrates (1989), Biochim. Biophys. Acta, 996, 89-94.
Organisms: Homo sapiens
Substrates and products: the enzyme prefers Arg at P1 3fold over Lys, does not accept citrulline; N2-acetyl-N6-benzyloxycarbonyl-Lys-Gly-Arg 4-nitroanilide + H2O -> N2-acetyl-N6-benzyloxycarbonyl-Lys-Gly-Arg + 4-nitroaniline

O'Brien, G.; Quinsey, N.S.; Whisstock, J.C.; Pike, R.N. Importance of the prime subsites of the C1s protease of the classical complement pathway for recognition of substrates (2003), Biochemistry, 42, 14939-14945.
Organisms: Homo sapiens
Substrates and products: 2-aminobenzoyl-Gly-Leu-Gln-Arg-Ala-Leu-Glu-Ile-Lys(dinitrophenyl)-NH2 + H2O -> 2-aminobenzoyl-Gly-Leu-Gln-Arg + Ala-Leu-Glu-Ile-Lys(dinitrophenyl)-NH2; 2-aminobenzoyl-Ser-Leu-Gly-Arg-Lys-Ile-Gln-Ile-Lys(dinitrophenyl)-NH2 + H2O -> 2-aminobenzoyl-Ser-Leu-Gly-Arg + Lys-Ile-Gln-Ile-Lys(dinitrophenyl)-NH2; benzyloxycarbonyl-Gly-Leu-Gln-Arg-4-methylcoumaryl-7-amide + H2O -> benzyloxycarbonyl-Gly-Leu-Gln-Arg + 7-amino-4-methylcoumarin; benzyloxycarbonyl-Ser-Leu-Gly-Arg-4-methylcoumaryl-7-amide + H2O -> benzyloxycarbonyl-Ser-Leu-Gly-Arg + 7-amino-4-methylcoumarin; complement component C2 + H2O -> complement component C2a + complement component C2b (the P1'-P4' substrate residues of C2 confer greater affinity of substrate for enzyme and also induce a sigmoidal dependence of enzyme velocity on substrate concentration. The substrate gives rise to homotropic positive cooperative behavior in the enzyme); complement component C4 + H2O -> complement component C4a + complement component C4b (the P1'-P4' substrate residues of C4 confer greater affinity of substrate for enzyme and also induce a sigmoidal dependence of enzyme velocity on substrate concentration. The substrate gives rise to homotropic positive cooperative behavior in the enzyme); GLQRA + H2O -> GLQR + Ala; GLQRAAEI + H2O -> GLQR + AAEI; GLQRAEEI + H2O -> GLQR + AEEI; GLQRAFEI + H2O -> GLQR + AFEI; GLQRAHEI + H2O -> GLQR + AHEI; GLQRAL + H2O -> GLQR + Ala-Leu; GLQRALAI + H2O -> GLQR + ALAI; GLQRALE + H2O -> GLQR + ALE; GLQRALEA + H2O -> GLQR + ALEA; GLQRALEE + H2O -> GLQR + ALEE; GLQRALEF + H2O -> GLQR + ALEF; GLQRALEH + H2O -> GLQR + ALEH; GLQRALEI + H2O -> GLQR + ALEI; GLQRALEK + H2O -> GLQR + ALEK; GLQRALEL + H2O -> GLQR + ALEL; GLQRALEM + H2O -> GLQR + ALEM; GLQRALEP + H2O -> GLQR + ALEP; GLQRALEQ + H2O -> GLQR + ALEQ; GLQRALET + H2O -> GLQR + ALET; GLQRALFI + H2O -> GLQR + ALFI; GLQRALHI + H2O -> GLQR + ALHI; GLQRALKI + H2O -> GLQR + ALKI; GLQRALLI + H2O -> GLQR + ALLI; GLQRALMI + H2O -> GLQR + ALMI; GLQRALPI + H2O -> GLQR + ALPI; GLQRALQI + H2O -> GLQR + ALQI; GLQRALTI + H2O -> GLQR + ALTI; GLQRAMEI + H2O -> GLQR + AMEI; GLQRAPEI + H2O -> GLQR + APEI; GLQRAQEI + H2O -> GLQR + AQEI; GLQRATEI + H2O -> GLQR + ATEI; GLQRELEI + H2O -> GLQR + ELEI; GLQRFLEI + H2O -> GLQR + FLEI; GLQRHLEI + H2O -> GLQR + HLEI; GLQRKLEI + H2O -> GLQR + KLEI; GLQRLLEI + H2O -> GLQR + LLEI; GLQRMLEI + H2O -> GLQR + MLEI; GLQRQLEI + H2O -> GLQR + QLEI; GLQRTLEI + H2O -> GLQR + TLEI; importance of the prime subsites of the C1s protease for recognition of substrates no cleavage of GLQRPLEI and GLQRAKEI
KM: for 2-[5-Amino-2-(4-fluoro-phenyl)-6-oxo-6H-pyrimidin-1-yl]-N-(1-benzyl-2-oxo-2-thiazol-2-yl-ethyl)-acetamide (K0.5-values)
kcat: 0.0000189 s-1 for GLQRAPEI (pH 7.4, 37°C); 0.0000205 s-1 for GLQRELEI (pH 7.4, 37°C); 0.0000394 s-1 for GLQRA (pH 7.4, 37°C); 0.0000421 s-1 for GLQRAEEI (pH 7.4, 37°C); 0.0000702 s-1 for GLQRLLEI (pH 7.4, 37°C); 0.0000702 s-1 for GLQRQLEI (pH 7.4, 37°C); 0.0000762 s-1 for GLQRKLEI (pH 7.4, 37°C); 0.0000978 s-1 for GLQRALEL (pH 7.4, 37°C); 0.0000978 s-1 for GLQRALEQ (pH 7.4, 37°C); 0.0000978 s-1 for GLQRALEE (pH 7.4, 37°C); 0.000119 s-1 for GLQRAMEI (pH 7.4, 37°C); 0.000136 s-1 for GLQRALKI (pH 7.4, 37°C); 0.000147 s-1 for GLQRATEI (pH 7.4, 37°C); 0.000155 s-1 for GLQRFLEI (pH 7.4, 37°C); 0.000169 s-1 for GLQRAAEI (pH 7.4, 37°C); 0.000171 s-1 for GLQRALEM (pH 7.4, 37°C); 0.000183 s-1 for GLQRAQEI (pH 7.4, 37°C); 0.000205 s-1 for GLQRALEI (pH 7.4, 37°C); 0.00021 s-1 for 2-aminobenzoyl-Gly-Leu-Gln-Arg-Ala-Leu-Glu-Ile-Lys(dinitrophenyl)-NH2 (pH 7.4, 37°C); 0.00022 s-1 for GLQRALEF (pH 7.4, 37°C); 0.000239 s-1 for GLQRMLEI (pH 7.4, 37°C); 0.000244 s-1 for GLQRALEH (pH 7.4, 37°C); 0.000319 s-1 for GLQRALE (pH 7.4, 37°C); 0.000323 s-1 for GLQRAQEI (pH 7.4, 37°C); 0.00033 s-1 for GLQRAFEI (pH 7.4, 37°C); 0.000392 s-1 for GLQRALEA (pH 7.4, 37°C); 0.000415 s-1 for GLQRHLEI (pH 7.4, 37°C); 0.00044 s-1 for GLQRALET (pH 7.4, 37°C); 0.000683 s-1 for GLQRAL (pH 7.4, 37°C); 0.000807 s-1 for GLQRALEP (pH 7.4, 37°C); 0.000867 s-1 for GLQRALEK (pH 7.4, 37°C); 0.00139 s-1 for 2-aminobenzoyl -Ser-Leu-Gly-Arg-Lys-Ile-Gln-Ile-Lys(dinitrophenyl)-NH2 (pH 7.4, 37°C); 0.00155 s-1 for GLQRTLEI (pH 7.4, 37°C); 0.00227 s-1 for GLQRALMI (pH 7.4, 37°C); 0.00232 s-1 for GLQRAQEI (pH 7.4, 37°C); 0.00244 s-1 for GLQRALPI (pH 7.4, 37°C); 0.00274 s-1 for GLQRALAI (pH 7.4, 37°C); 0.00279 s-1 for GLQRALTI (pH 7.4, 37°C); 0.00288 s-1 for GLQRALFI (pH 7.4, 37°C); 0.00296 s-1 for GLQRALLI (pH 7.4, 37°C); 0.00821 s-1 for GLQRALHI (pH 7.4, 37°C); 0.38 s-1 for benzyloxycarbonyl-Gly-Leu-Gln-Arg-4-methylcoumaryl-7-amide (pH 7.4, 37°C); 0.5 s-1 for benzyloxycarbonyl-Ser-Leu-Gly-Arg-4-methylcoumaryl-7-amide (pH 7.4, 37°C)

Subasinghe, N.L.; Ali, F.; Illig, C.R.; Jonathan Rudolph, M.; Klein, S.; Khalil, E.; Soll, R.M.; Bone, R.F.; Spurlino, J.C.; DesJarlais, R.L.; Crysler, C.S.; Cummings, M.D.; Morris, P.E., Jr.; Kilpatrick, J.M.; Sudhakara Babu, Y. A novel series of potent and selective small molecule inhibitors of the complement component C1s (2004), Bioorg. Med. Chem. Lett., 14, 3043-3047.
Organisms: Homo sapiens
Natural substrates and products: the enzyme represents a pivotal upstream point of control in the classical pathway of complement activation
Inhibitors (-): optimization of thiopheneamidine-based inhibitors
Application: medicine (the enzyme represents a pivotal upstream point of control in the classical pathway of complement activation and is therefore likely to be a useful target in the therapeutic intervention of diseases like hereditary angioedema, ischemia-reperfusion injury and acute transplant rejection)
Names used: protease C1s

Gaboriaud, C.; Rossi, V.; Bally, I.; Arlaud, G.J.; Fontecilla-Camps, J.C. Crystal structure of the catalytic domain of human complement C1s: a serine protease with a handle (2000), EMBO J., 19, 1755-1765.
Organisms: Homo sapiens
Crystal structure: crystal structure of of a catalytic fragment comprising the second complement control protein (CCP2) module and the chymotrypsin-like serine protease domain determined and refined to 1.7 A resolution

Busby, W.H., Jr.; Nam, T.J.; Moralez, A.; Smith, C.; Jennings, M.; Clemmons, D.R. The complement component C1s is the protease that accounts for cleavage of insulin-like growth factor-binding protein-5 in fibroblast medium (2000), J. Biol. Chem., 275, 37638-37644.
Organisms: Homo sapiens
Natural substrates and products: insulin-like growth factor-binding protein-5 + H2O -> ? (the enzyme accounts for cleavage of insulin-like growth factor-binding protein-5 in fibroblast medium)
Substrates and products: insulin-like growth factor-binding protein-5 + H2O -> ? (no activity with insulin-like growth factor-binding protein-1 through -4)
Source tissue: fibroblast (dermal fibroblast)

Buerke, M.; Schwertz, H.; Seitz, W.; Meyer, J.; Darius, H. Novel small molecule inhibitor of C1s exerts cardioprotective effects in ischemia-reperfusion injury in rabbits (2001), J. Immunol., 167, 5375-5380.
Organisms: Homo sapiens, Oryctolagus cuniculus
Inhibitors (-): C1s-INH-248 (highly selective small molecule inhibitor. Blocking the classical complement pathway with a highly specific and potent synthetic inhibitor of the classical C1 complex appears to be an effective mean to preserve ischemic myocardium from injury following reperfusion) [Homo sapiens, Oryctolagus cuniculus]
Source tissue: blood plasma [Homo sapiens, Oryctolagus cuniculus]
Application: medicine (C1s-INH-248 is a highly selective small molecule inhibitor of complement subcomponent C1s. Blocking the classical complement pathway with a highly specific and potent synthetic inhibitor of the classical C1 complex appears to be an effective mean to preserve ischemic myocardium from injury following reperfusion) [Homo sapiens, Oryctolagus cuniculus]

Harmat, V.; Gal, P.; Kardos, J.; Szilagyi, K.; Ambrus, G.; Vegh, B.; Naray-Szabo, G.; Zavodszky, P. The structure of MBL-associated serine protease-2 reveals that identical substrate specificities of C1s and MASP-2 are realized through different sets of enzyme-substrate interactions (2004), J. Mol. Biol., 342, 1533-1546.
Organisms: Homo sapiens
Natural substrates and products: complement component C2 + H2O -> complement component C2a + complement component C2b; complement component C4 + H2O -> complement component C4a + complement component C4b
Source tissue: cell culture
Variants: only the fragment bearing the serine protease (SP) and the complement control protein (CCP) module 2 of MASP-2 were expressed and crystallized
Cloning: expression in Escherichia coli BL-21 DE3 pLysS
Purification: to homogeneity
Names used: MASP-2; MBL-associated serine protease-2

Rossi, V.; Teillet, F.; Thielens, N.M.; Bally, I.; Arlaud, G.J. Functional characterization of complement proteases C1s/mannan-binding lectin-associated serine protease-2 (MASP-2) chimeras reveals the higher C4 recognition efficacy of the MASP-2 complement control protein modules (2005), J. Biol. Chem., 280, 41811-41818.
Organisms: Homo sapiens
Substrates and products: complement component C2 + H2O -> complement component C2a + complement component C2b; complement component C4 + H2O -> complement component C4a + complement component C4b
KM: 0.000085 mM for Complement component C4 (145 mM NaCl, 50 mM triethanolamine hydrochloride, 1 mM CaCl2, 1 mg/ml OVA pH 7.4, 37°C); 0.0052 mM for Complement component C2 (145 mM NaCl, 50 mM triethanolamine hydrochloride, 1 mM CaCl2, 1 mg/ml OVA pH 7.4, 37°C); 0.0061 mM for Complement component C2 (145 mM NaCl, 50 mM triethanolamine hydrochloride, 1 mM CaCl2, 1 mg/ml ovalbumin pH 7.4, 37°C); 0.0066 mM for Complement component C4 (145 mM NaCl, 50 mM triethanolamine hydrochloride, 1 mM CaCl2, 1 mg/ml ovalbumin pH 7.4, 37°C)
kcat: 1.9 s-1 for Complement component C4 (145 mM NaCl, 50 mM triethanolamine hydrochloride, 1 mM CaCl2, 1 mg/ml OVA pH 7.4, 37°C); 5.1 s-1 for Complement component C2 (145 mM NaCl, 50 mM triethanolamine hydrochloride, 1 mM CaCl2, 1 mg/ml ovalbumin pH 7.4, 37°C); 5.4 s-1 for Complement component C4 (145 mM NaCl, 50 mM triethanolamine hydrochloride, 1 mM CaCl2, 1 mg/ml ovalbumin pH 7.4, 37°C); 5.6 s-1 for Complement component C2 (145 mM NaCl, 50 mM triethanolamine hydrochloride, 1 mM CaCl2, 1 mg/ml OVA pH 7.4, 37°C)
Source tissue: culture supernatant
Variants: C1s(MASP-2 CCP1/2) (chimeric C1s protease containing the MASP-2 complement control protein domain, cleavage efficiency of C4 similar to MASP-2 protease); C1s(MASP-2 SP) (chimeric C1s protease containing the MASP-2 serine protease domain, cleavage efficiency similar to wild-type C1s); D275S/P276I/K405V (similar to wild-type C1s)
Cloning: expression in a baculovirus/insect cells system
Purification: one-step affinity chromatography
Names used: C1s; complement protease C1s; mannan-binding lectin-associated serine protease-2; MASP-2

Kerr, F.K.; OBrien, G.; Quinsey, N.S.; Whisstock, J.C.; Boyd, S.; de la Banda, M.G.; Kaiserman, D.; Matthews, A.Y.; Bird, P.I.; Pike, R.N. Elucidation of the substrate specificity of the C1s protease of the classical complement pathway (2005), J. Biol. Chem., 280, 39510-39514.
Organisms: Homo sapiens
Substrates and products: 2-aminobenzoyl-Gly-Leu-Gln-Arg-Ala-Leu-Glu-Ile-Lys(dinitrophenyl)-NH2 + H2O -> 2-aminobenzoyl-Gly-Leu-Gln-Arg + Ala-Leu-Glu-Ile-Lys(dinitrophenyl)-NH2; 2-aminobenzoyl-Gly-Tyr-Leu-Gly-Arg-Ser-Tyr-Lys-Val-Gly-Lys(dinitrophenyl)-Asp-OH + H2O -> 2-aminobenzoyl-Gly-Tyr-Leu-Gly-Arg + Ser-Tyr-Lys-Val-Gly-Lys(dinitrophenyl)-Asp-OH + H2O (substrate obtained from phage display analysis, 4.7fold higher procession than the natural C1s protease substrate (SLGRKIQI)); 2-aminobenzoyl-Ser-Leu-Gly-Arg-Lys-Ile-Gln-Ile-Lys(dinitrophenyl)-NH2 + H2O -> 2-aminobenzoyl-Ser-Leu-Gly-Arg + Lys-Ile-Gln-Ile-Lys(dinitrophenyl)-NH2; 2-aminobenzoyl-Ser-Val-Ala-Arg-Thr-Leu-Leu-Lys(dinitrophenyl)-NH2 + H2O -> 2-aminobenzoyl-Ser-Val-Ala-Arg + Thr-Leu-Leu-Lys(dinitrophenyl)-NH2 + H2O
Names used: C1s protease; complement protease C1s

Bally, I.; Rossi, V.; Thielens, N.M.; Gaboriaud, C.; Arlaud, G.J. Functional role of the linker between the complement control protein modules of complement protease C1s (2005), J. Immunol., 175, 4536-4542.
Organisms: Homo sapiens
Substrates and products: complement component C2 + H2O -> complement component C2a + complement component C2b; complement component C4 + H2O -> complement component C4a + complement component C4b
KM: 0.0023 mM for Complement component C4 (145 mM NaCl, 50 mM triethanolamine hydrochloride, 1 mM CaCl2, 1 mg/ml ovalbumin pH 7.4, 37°C)
kcat: 6.7 s-1 for Complement component C4 (145 mM NaCl, 50 mM triethanolamine hydrochloride, 1 mM CaCl2, 1 mg/ml ovalbumin pH 7.4, 37°C)
Source tissue: culture supernatant
Post-translational modification: glycoprotein
Variants: D343N (complement component C4 cleavage activity below 50% compared to wild-type, complement component C2 cleavage activity similar to wild-type); P341I (complement component C4 cleavage activity below 50% compared to wild-type, complement component C2 cleavage activity similar to wild-type); Q340A (similar to wild-type); Q340D (complement component C4 cleavage activity below 50% compared to wild-type, complement component C2 cleavage activity similar to wild-type); Q340D/D343E (complement component C4 cleavage activity below 50% compared to wild-type, complement component C2 cleavage activity similar to wild-type); Q340E (activation by complement component C1r is impaired, enhanced glycosylation at N391); Q340E/D343N (complement component C4 cleavage activity below 50% compared to wild-type, complement component C2 cleavage activity similar to wild-type); Q340E/N391Q (similar to wild-type); Q340K (complement component C4 cleavage activity below 50% compared to wild-type, complement component C2 cleavage activity similar to wild-type); Q340K/D343N (complement component C4 cleavage activity below 50% compared to wild-type, complement component C2 cleavage activity similar to wild-type); Q340K/P341I (complement component C4 cleavage activity below 50% compared to wild-type, complement component C2 cleavage activity similar to wild-type); Q340K/P341I/V342K (complement component C4 cleavage activity below 50% compared to wild-type, complement component C2 cleavage activity similar to wild-type); Q340R (complement component C4 cleavage activity below 50% compared to wild-type, complement component C2 cleavage activity similar to wild-type); Q340S (complement component C4 cleavage activity below 50% compared to wild-type, complement component C2 cleavage activity similar to wild-type); Q340S/P341I (complement component C4 cleavage activity below 50% compared to wild-type, complement component C2 cleavage activity similar to wild-type); V342K (complement component C4 cleavage activity below 50% compared to wild-type, complement component C2 cleavage activity similar to wild-type)
Molecular weight: 77410 Da (mass spectrometry)
Cloning: expression in a baculovirus/insect cells system
Purification: one-step affinity chromatography
Names used: complement protease C1s

Gosalia, D.N.; Salisbury, C.M.; Ellman, J.A.; Diamond, S.L. High throughput substrate specificity profiling of serine and cysteine proteases using solution-phase fluorogenic peptide microarrays (2005), Mol. Cell. Proteomics, 4, 626-636.
Organisms: Homo sapiens
Substrates and products: Ac-Ala-P3-P2-P1-7-amino-4-carbamoylmethylcoumarin + H2O -> ? (a 722-member substrate library with combinations of all proteogenic amino acids at positions P3 and P2 was screened for cleavage, C1s preferred the small polar residues Ser, Ala and Gly at the P2 position and had a broad specificity at P3 position)
Names used: C1s; complement protease C1s

Gaboriaud, C.; Thielens, N.M.; Gregory, L.A.; Rossi, V.; Fontecilla-Camps, J.C.; Arlaud, G.J. Structure and activation of the C1 complex of complement: unraveling the puzzle (2004), Trends Immunol., 25, 368-373.
Organisms: Homo sapiens
Natural substrates and products: complement component C2 + H2O -> complement component C2a + complement component C2b; complement component C4 + H2O -> complement component C4a + complement component C4b
Post-translational modification: glycoprotein
Crystal structure: crystallization of the whole C1 complex formed by C1q and 2 copies of each protease C1r and C1s
Names used: complement protease C1s

Travins, J.M.; Ali, F.; Huang, H.; Ballentine, S.K.; Khalil, E.; Hufnagel, H.R.; Pan, W.; Gushue, J.; Leonard, K.; Bone, R.F.; Soll, R.M.; DesJarlais, R.L.; Crysler, C.S.; Ninan, N.; Kirkpatrick, J.; Cummings, M.D.; Huebert, N.; Molloy, C.J.; Gaul, M.; Tomczuk, B.E.; Subasinghe, N.L. Biphenylsulfonyl-thiophene-carboxamidine inhibitors of the complement component C1s (2008), Bioorg. Med. Chem. Lett., 18, 1603-1606.
Organisms: Rattus norvegicus
Inhibitors (-): 3'-[[5-carbamimidoyl-2-(methylsulfanyl)thiophen-3-yl]sulfonyl]-6-methylbiphenyl-2-carboxylic acid; 4-(biphenyl-3-ylsulfonyl)-5-(methylsulfanyl)thiophene-2-carboximidamide; 4-[(2'-chlorobiphenyl-3-yl)sulfonyl]-5-(methylsulfanyl)thiophene-2-carboximidamide; 4-[(2'-ethenylbiphenyl-3-yl)sulfonyl]-5-(methylsulfanyl)thiophene-2-carboximidamide; 4-[(2'-hydroxybiphenyl-3-yl)sulfonyl]-5-(methylsulfanyl)thiophene-2-carboximidamide; 4-[(2'-methoxybiphenyl-3-yl)sulfonyl]-5-(methylsulfanyl)thiophene-2-carboximidamide; 4-[(2'-methylbiphenyl-3-yl)sulfonyl]-5-(methylsulfanyl)thiophene-2-carboximidamide; 4-[(2-amino-6-methylphenyl)sulfonyl]-5-(methylsulfanyl)thiophene-2-carboximidamide; 4-[(3'-hydroxybiphenyl-3-yl)sulfonyl]-5-(methylsulfanyl)thiophene-2-carboximidamide; 4-[(3'-methoxybiphenyl-3-yl)sulfonyl]-5-(methylsulfanyl)thiophene-2-carboximidamide; 4-[(3'-methylbiphenyl-3-yl)sulfonyl]-5-(methylsulfanyl)thiophene-2-carboximidamide; 4-[(3-bromophenyl)sulfonyl]-5-(methylsulfanyl)thiophene-2-carboximidamide; 4-[(4'-hydroxybiphenyl-3-yl)sulfonyl]-5-(methylsulfanyl)thiophene-2-carboximidamide; 4-[(4'-methoxybiphenyl-3-yl)sulfonyl]-5-(methylsulfanyl)thiophene-2-carboximidamide; 4-[(4'-methylbiphenyl-3-yl)sulfonyl]-5-(methylsulfanyl)thiophene-2-carboximidamide; 4-[[2'-(hydroxymethyl)-6'-methylbiphenyl-3-yl]sulfonyl]-5-(methylsulfanyl)thiophene-2-carboximidamide; 4-[[2'-(hydroxymethyl)biphenyl-3-yl]sulfonyl]-5-(methylsulfanyl)thiophene-2-carboximidamide; 4-[[3-(3-methylpyridin-2-yl)phenyl]sulfonyl]-5-(methylsulfanyl)thiophene-2-carboximidamide; 5-(methylsulfanyl)-4-[[2'-methyl-6'-([[2-(2H-tetrazol-5-yl)ethyl]carbamoyl]amino)biphenyl-3-yl]sulfonyl]thiophene-2-carboximidamide; 6-[(3'-[[5-carbamimidoyl-2-(methylsulfanyl)thiophen-3-yl]sulfonyl]-6-methylbiphenyl-2-yl)amino]-6-oxohexanoic acid; 6-[[(3'-[[5-carbamimidoyl-2-(methylsulfanyl)thiophen-3-yl]sulfonyl]-6-methylbiphenyl-2-yl)carbamoyl]amino]hexanoic acid; C1-esterase inhibitor; N-(3'-[[5-carbamimidoyl-2-(methylsulfanyl)thiophen-3-yl]sulfonyl]-6-methylbiphenyl-2-yl)-2-(methylsulfonyl)acetamide; N-(3'-[[5-carbamimidoyl-2-(methylsulfanyl)thiophen-3-yl]sulfonyl]-6-methylbiphenyl-2-yl)-4-(methylsulfonyl)butanamide; tert-butyl [[4-[(3-bromophenyl)sulfonyl]-5-(methylsulfanyl)thiophen-2-yl](imino)methyl]carbamate (binding mode in the active site, structure, overview)
Ki: 0.000012 mM for N-(3'-[[5-carbamimidoyl-2-(methylsulfanyl)thiophen-3-yl]sulfonyl]-6-methylbiphenyl-2-yl)-2-(methylsulfonyl)acetamide; 0.000014 mM for N-(3'-[[5-carbamimidoyl-2-(methylsulfanyl)thiophen-3-yl]sulfonyl]-6-methylbiphenyl-2-yl)-4-(methylsulfonyl)butanamide; 0.00002 mM for 4-[(2-amino-6-methylphenyl)sulfonyl]-5-(methylsulfanyl)thiophene-2-carboximidamide; 0.000022 mM for 6-[[(3'-[[5-carbamimidoyl-2-(methylsulfanyl)thiophen-3-yl]sulfonyl]-6-methylbiphenyl-2-yl)carbamoyl]amino]hexanoic acid; 0.00003 mM for 4-[(2'-methylbiphenyl-3-yl)sulfonyl]-5-(methylsulfanyl)thiophene-2-carboximidamide; 0.00004 mM for 4-[(2'-chlorobiphenyl-3-yl)sulfonyl]-5-(methylsulfanyl)thiophene-2-carboximidamide; 0.00004 mM for 4-[[3-(3-methylpyridin-2-yl)phenyl]sulfonyl]-5-(methylsulfanyl)thiophene-2-carboximidamide; 0.000042 mM for 6-[(3'-[[5-carbamimidoyl-2-(methylsulfanyl)thiophen-3-yl]sulfonyl]-6-methylbiphenyl-2-yl)amino]-6-oxohexanoic acid; 0.00005 mM for 4-[[2'-(hydroxymethyl)-6'-methylbiphenyl-3-yl]sulfonyl]-5-(methylsulfanyl)thiophene-2-carboximidamide; 0.000064 mM for 5-(methylsulfanyl)-4-[[2'-methyl-6'-([[2-(2H-tetrazol-5-yl)ethyl]carbamoyl]amino)biphenyl-3-yl]sulfonyl]thiophene-2-carboximidamide; 0.00012 mM for 4-[[2'-(hydroxymethyl)biphenyl-3-yl]sulfonyl]-5-(methylsulfanyl)thiophene-2-carboximidamide; 0.00014 mM for 4-[(2'-ethenylbiphenyl-3-yl)sulfonyl]-5-(methylsulfanyl)thiophene-2-carboximidamide; 0.00015 mM for 3'-[[5-carbamimidoyl-2-(methylsulfanyl)thiophen-3-yl]sulfonyl]-6-methylbiphenyl-2-carboxylic acid; 0.00015 mM for 4-[(3'-hydroxybiphenyl-3-yl)sulfonyl]-5-(methylsulfanyl)thiophene-2-carboximidamide; 0.00019 mM for 4-[(4'-hydroxybiphenyl-3-yl)sulfonyl]-5-(methylsulfanyl)thiophene-2-carboximidamide; 0.00025 mM for 4-[(4'-methylbiphenyl-3-yl)sulfonyl]-5-(methylsulfanyl)thiophene-2-carboximidamide; 0.00026 mM for 4-(biphenyl-3-ylsulfonyl)-5-(methylsulfanyl)thiophene-2-carboximidamide; 0.00035 mM for 4-[(4'-methoxybiphenyl-3-yl)sulfonyl]-5-(methylsulfanyl)thiophene-2-carboximidamide; 0.00036 mM for 4-[(3-bromophenyl)sulfonyl]-5-(methylsulfanyl)thiophene-2-carboximidamide; 0.00046 mM for 4-[(2'-hydroxybiphenyl-3-yl)sulfonyl]-5-(methylsulfanyl)thiophene-2-carboximidamide; 0.00049 mM for 4-[(3'-methoxybiphenyl-3-yl)sulfonyl]-5-(methylsulfanyl)thiophene-2-carboximidamide; 0.00061 mM for 4-[(2'-methoxybiphenyl-3-yl)sulfonyl]-5-(methylsulfanyl)thiophene-2-carboximidamide; 0.00185 mM for 4-[(3'-methylbiphenyl-3-yl)sulfonyl]-5-(methylsulfanyl)thiophene-2-carboximidamide
Names used: complement component C1s